NguyenLK2011 - Ubiquitination dynamics in Ring1B/Bmi1 system (BioModels BIOMD0000000622)

Organism: cellular organisms
Publication: PMID 22194680
Annotated as: GO:0030163, GO:0016567

NguyenLK2011 - Ubiquitination dynamics in Ring1B-Bmi1 system
This theoretical model investigates the dynamics of Ring1B/Bmi1 ubiquitination to identify bistable switch-like and oscillatory behaviour in the system. Michaelis-Menten (MM) equations are used to formulate the model. However, the authors show that the dynamics persist even for Mass-Action kinetics. This SBML file is the MM version of the model.
This model is described in the article:
Switches, excitable responses and oscillations in the Ring1B/Bmi1 ubiquitination system.
Nguyen LK, Muñoz-García J, Maccario H, Ciechanover A, Kolch W, Kholodenko BN.
PLoS Comput. Biol. 2011 Dec; 7(12): e1002317
Abstract:
In an active, self-ubiquitinated state, the Ring1B ligase monoubiquitinates histone H2A playing a critical role in Polycomb-mediated gene silencing. Following ubiquitination by external ligases, Ring1B is targeted for proteosomal degradation. Using biochemical data and computational modeling, we show that the Ring1B ligase can exhibit abrupt switches, overshoot transitions and self-perpetuating oscillations between its distinct ubiquitination and activity states. These different Ring1B states display canonical or multiply branched, atypical polyubiquitin chains and involve association with the Polycomb-group protein Bmi1. Bistable switches and oscillations may lead to all-or-none histone H2A monoubiquitination rates and result in discrete periods of gene (in)activity. Switches, overshoots and oscillations in Ring1B catalytic activity and proteosomal degradation are controlled by the abundances of Bmi1 and Ring1B, and the activities and abundances of external ligases and deubiquitinases, such as E6-AP and USP7.

Compartments: compartment (size 1) GO:0005623

Species
- Bmi1: initial 1.1; UniProt P35226 BMI1. RING finger protein
- Bmi1ubd: initial 1.08; UniProt P35226 BMI1. Ubiquitinated Bmi1 targeted to degradation
- R1B: initial 0.1; UniProt Q06587 RING1. Ring1B ligase
- R1Bubd: initial 0.12; UniProt Q06587 RING1. Ubiquitinated Ring1B by external ligases targeted to degradation
- USP7tot: initial 1; fixed; UniProt Q93009 USP7. Total ubiquitin-proteasome system 7
- Z: initial 0.2; UniProt P35226 BMI1; UniProt Q06587 RING1. Heterodimeric complex of Ring1B and Bmi1
- Zub: initial 0.12; UniProt Q06587 RING1; UniProt P35226 BMI1. Ubiquitinated for of Ring1B-Bmi1 complex
- R1Buba: initial 0.44; UniProt Q06587 RING1. Alternative ubiquitinated form of Ring1B
- R1Bub: initial 0.02; UniProt Q06587 RING1. Auto-ubiquitination of Ring1B
- H2A: initial 0.1; UniProt P16104 H2AX. histone H2A
- H2Auba: initial 0; UniProt P16104 H2AX. Ubiquitinated H2A

Reactions
1. R1: Bmi1 => Bmi1ubd
   rate = compartment * k1 * Bmi1
   with k1 = 0.002
2. R2: Bmi1ubd => Bmi1
   rate = compartment * k1 * Bmi1ubd
   with k1 = 0.002
3. R3: R1B => R1Bubd
   rate = compartment * k1 * R1B
   with k1 = 0.01
4. R4: R1Bubd => R1B
   modifier: USP7tot (raises the rate)
   rate = compartment * Mod_MA1(k, USP7tot, R1Bubd)
   with k = 0.001
5. R5: Bmi1 + R1B <=> Z
   rate = compartment * (k1 * Bmi1 * R1B - k2 * Z)
   with k1 = 2, k2 = 0.2
6. R6: Z => Zub
   rate = compartment * R6_Rate(Z, k1, k2, Zub)
   with k1 = 0.02, k2 = 0.2
7. R7: Zub => Z
   modifier: USP7tot (raises the rate)
   rate = compartment * MM_mod(kc, USP7tot, Zub, Km)
   with kc = 0.005, Km = 0.0025
8. R8: Zub <=> R1Buba + Bmi1
   rate = compartment * (k1 * Zub - k2 * R1Buba * Bmi1)
   with k1 = 0.012, k2 = 2e-05
9. R9: R1B => R1Bub
   rate = compartment * R6_Rate(R1B, k1, k2, R1Bub)
   with k1 = 0.2, k2 = 0.2
10. R10: R1Bub => R1B
   modifier: USP7tot (raises the rate)
   rate = compartment * Mod_MA1(k, USP7tot, R1Bub)
   with k = 0.0075
11. R11: R1Buba => R1B
   modifier: USP7tot (raises the rate)
   rate = compartment * Mod_MA1(k, USP7tot, R1Buba)
   with k = 0.005
12. R12: H2A => H2Auba
   modifiers: R1Bub (raises the rate), Zub (raises the rate), R1Buba (raises the rate)
   rate = compartment * R12_Rate(H2A, k1, R1Bub, k2, Zub, k3, R1Buba)
   with k1 = 0.002, k2 = 2, k3 = 0.2
13. R13: H2Auba => H2A
   rate = compartment * k1 * H2Auba
   with k1 = 0.01
14. R1Bprod: (nothing) => R1B
   rate = compartment * Constant_flux__irreversible(v)
   with v = 7.5e-06
15. R1Bdeg: R1Bubd => (nothing)
   rate = compartment * k1 * R1Bubd
   with k1 = 3e-05
16. Bmi1prod: (nothing) => Bmi1
   rate = compartment * Constant_flux__irreversible(v)
   with v = 7.5e-06
17. Bmi1deg: Bmi1ubd => (nothing)
   rate = compartment * k1 * Bmi1ubd
   with k1 = 3e-05

Functions
- Constant_flux__irreversible(v) = v
- R6_Rate(subs, k1, k2, prod) = subs * (k1 * subs + k2 * prod)
- R12_Rate(subs, k1, mod1, k2, mod2, k3, mod3) = subs * (k1 * mod1 + k2 * mod2 + k3 * mod3)
- MM_mod(kc, mod, subs, Km) = kc * mod * subs / (Km + subs)
- Mod_MA1(k, mod, subs) = k * mod * subs